Text mining of the figure suggests these Homo sapiens genes: PRX, CAT, MYB

Caption: A proposed model for ROS as a specific regulatory signal in the adaptation of D. cochinchinensis.An external wound leads to a burst of ROS. Excessive levels of ROS cause DNA damage. Most of the positively selected genes in the genome were enriched in DNA-repair pathways such as base excision repair, nucleotide excision repair, and mismatch repair; these processes play crucial roles in maintaining genomic integrity. ROS, as signaling molecules, also activate transcription factors, thus activating the flavonoid synthesis pathway to synthesize a large amount of flavonoids. Flavonoids are the main components of dragon’s blood and act as a defensive substance to resist further damage. In turn, flavonoids, together with enzymes in the ROS scavenging system, scavenge the excess ROS that have accumulated in vivo to maintain homeostasis.
Paper: A chromosome-level genome assembly for Dracaena cochinchinensis reveals the molecular basis of its longevity and formation of dragon’s blood. Yanhong Xu, et al. Plant Commun. 2022 Nov 14;3(6):100456. PMC9700203, F7
Pathway figure: Chromosome-level genome assembly for Dracaena cochinchinensis reveals the molecular basis of its longevity and formation of dragon’s blood
